Ascorbate and aldarate metabolism in Homo sapiens
Subsystem of Human-GEM, a genome-scale metabolic model of Homo sapiens. It holds 15 reactions and 10 genes.

reaction | equation | compartment | EC | gene rule | PMID
hydroxide to dehydroascorbic acid conversion | hydroxide + monodehydroascorbate -> dehydroascorbic acid + H2O | cytosol | - | - | 11160563
ascorbate to dehydroascorbic acid conversion (lipoic acid) | ascorbate + lipoic acid <-> dehydroascorbic acid + dihydrolipoate | cytosol | 1.8.5.- | - | 11160563
glutaredoxin (dehydroascorbic acid) | dehydroascorbic acid + H+ + NADPH -> ascorbate + NADP+ | cytosol | - | GLRX2 or GLRX | -
ascorbate to dehydroascorbic acid conversion (O2-) | ascorbate + 2 H+ + 2 O2- -> dehydroascorbic acid + 2 H2O2 | cytosol | - | - | -
glutathione:dehydroascorbate oxidoreductase | dehydroascorbic acid + 2 GSH -> ascorbate + GSSG | cytosol | - | - | -
L-Dehydroascorbate lactonohydrolase | dehydroascorbic acid + H2O -> 2,3-diketo-L-gulonate | cytosol | - | - | -
2,3-diketo-L-gulonate decarboxylation to L-lyxonate | 2,3-diketo-L-gulonate + H2O -> CO2 + L-lyxonate | cytosol | - | - | -
2,3-diketo-L-gulonate decarboxylation to L-xylonate | 2,3-diketo-L-gulonate + H2O -> CO2 + L-xylonate | cytosol | - | - | -
2,3-diketo-L-gulonate to oxalate conversion | 2,3-diketo-L-gulonate + H2O2 -> 2 H+ + oxalate + threonate | cytosol | - | - | -
2,3-diketo-L-gulonate hydrolysis | 2,3-diketo-L-gulonate + H2O -> H+ + L-erythrulose + oxalate | cytosol | - | - | -
sterol esterase (lipoyllysine) | H2O + lipoyllysine <-> lipoic acid + lysine | cytosol | 3.1.1.13 | LIPA or CEL | 2502979
D-glucurono-6,3-lactone hydrolysis | D-glucurono-6,3-lactone + H2O <-> glucuronate + H+ | endoplasmic reticulum | - | - | -
L-Gulono-1,4-lactone lactonohydrolase | H2O + L-gulono-1,4-lactone <-> H+ + L-gulonate | endoplasmic reticulum | 3.1.1.17 | RGN | -
D-glucurono-6,3-lactone reduction | D-glucurono-6,3-lactone + H+ + NADPH <-> L-gulono-1,4-lactone + NADP+ | cytosol | - | - | -
D-Glucuronolactone:NAD+ oxidoreductase | D-glucurono-6,3-lactone + 2 H2O + NAD+ -> D-glucarate + 3 H+ + NADH | cytosol | 1.2.1.3 | ALDH3A2 or ALDH2 or ALDH1B1 or ALDH9A1 or ALDH7A1 | -